Possible Homo sapiens genes, matched automatically to the figure's text: HLA-DRB1, CD40, CD4, BCR

Caption: Tryptophan Sample Collection, Detection Methods, and Biological Functions Samples for tryptophan detection are typically obtained from blood specimens, cancer tissues, and cancer cell lines. Detection methods for tryptophan and its metabolites include enzyme-linked immunosorbent assay (ELISA), liquid chromatography-tandem mass spectrometry (LC-MS/MS), and immunohistochemistry. Tryptophan plays crucial roles in various physiological processes. In the immune system, metabolites from the kynurenine pathway, such as kynurenine (Kyn), modulate immune responses by regulating immune cell development, activation, and infiltration, thereby contributing to immune suppression and tumor immune evasion. Additionally, indole derivatives significantly also impact the immune modulation and immune homeostasis, particularly through the activation of Aryl Hydrocarbon Receptor (AHR). In the central nervous system, it serves as a precursor for serotonin, which influences mood, depression, and circadian rhythms, while its derivative, melatonin, regulates sleep-wake cycles. In the gastrointestinal tract, tryptophan is metabolized by the gut microbiota into indole derivatives that help maintain gut health and microbial balance, promoting intestinal barrier integrity and mucosal immunity. Moreover, the kynurenine pathway also significantly impacts the gastrointestinal system, particularly in maintaining immune homeostasis, regulating inflammation, and shaping the gut microenvironment
Paper: Molecular mechanisms and therapeutic significance of Tryptophan Metabolism and signaling in cancer. Jing Yan, et al. Mol Cancer. 2024;23(NA). PMC11523861, F2
Pathway figure: Tryptophan Sample Collection, Detection Methods, and Biological Functions Samples for tryptophan detection are typically obtained from blood specimens, cancer tissues, and cancer cell lines
